enabled by YPL257W Scer
Organism: Saccharomyces cerevisiae S288C
Type: Gene Ontology causal activity model

Activities:
1. activity of YPL257W [no data found: GO_REF:0000015]
   occurs in: cellular_component [GO_REF:0000015]
   part of: biological_process [GO_REF:0000015]

Gene products: YPL257W